OR52W1 (Homo sapiens): relations recorded in Comparative Toxicogenomics Database

OR52W1 is affected by Arsenic [PMID 25304211]; Resveratrol [PMID 23557933]; aflatoxin B1 [PMID 27153756]; atrazine [PMID 22378314, 25929836]; benzo[a]pyrene [PMID 27901495]; disodium selenite [PMID 18175754].